EC 2.7.6.1: ribose-phosphate diphosphokinase (BRENDA) (part 2 of 6)
Reaction: ATP + D-ribose 5-phosphate = AMP + 5-phospho-alpha-D-ribose 1-diphosphate

Cofactors:
- ATP; Escherichia coli [Timofeev 2015]
- ATP (best cofactor, Pcal_1127 exhibits slightly higher activity with dATP compared to ATP as diphosphate donor); Pyrobaculum calidifontis [Bibi 2016]
- ATP (the AMP moiety of ATP binds at the ATP-binding site, structure, overview. A Cd2+ ion binds at the active site and in a position to interact with the beta- and gamma -phosphates of ATP); Homo sapiens [Li 2007]
- CTP (can partially substitute for ATP); Pyrobaculum calidifontis [Bibi 2016]
- dATP (best cofactor, Pcal_1127 exhibits slightly higher activity with dATP compared to ATP as diphosphate donor); Pyrobaculum calidifontis [Bibi 2016]
- GTP (can partially substitute for ATP); Pyrobaculum calidifontis [Bibi 2016]
- UTP (low activity); Pyrobaculum calidifontis [Bibi 2016]

Metals and ions:
- K+, Na+, Fe2+ Cu2+ and Ca2+ have no notable effects on the enzyme activity; Hevea brasiliensis [Gallois 1997]
- Mn2+ and Mg2+ cannot be replaced by Ca2+; Mycobacterium tuberculosis [Alderwick 2011]
- absolute requirement for a divalent cation for activity; Salmonella enterica subsp. enterica serovar Typhimurium, Homo sapiens, Rattus norvegicus, Bacillus subtilis [Switzer 1969, Switzer 1974, Arnvig 1990, Roth 1974, Becker 2001]
- no activity observed with Ca2+; Salmonella enterica subsp. enterica serovar Typhimurium, Rattus norvegicus, Spinacia oleracea [Switzer 1969, Roth 1974, Krath 2001a, Krath 2001b]
- no activity observed with Cd2+, Cu2+, Fe2+ and Ni2+; Spinacia oleracea [Krath 2001a]
- the enzyme binds two cations per subunit, the binding of a free cation can initiate the catalysis; Bacillus subtilis [Eriksen 2002]
- the enzyme is essentially inactive in the presence of Cu2+, Ca2+, Co2+, Ni2+ or Fe2+; Methanocaldococcus jannaschii [Kadziola 2005]
- Ca2+ (activates); Pyrobaculum calidifontis [Bibi 2016]
- Cd2+ (a Cd2+ ion binds at the active site and in a position to interact with the beta- and gamma-phosphates of ATP); Homo sapiens [Li 2007]
- Cd2+ (activates); Pyrobaculum calidifontis [Bibi 2016]
- Cd2+ (activity is 5-10% of the activity with Mg2+); [Bacillus] caldolyticus [Hove-Jensen 2004a]
- Cd2+ (can partially replace Mg2+); Homo sapiens [Becker 2001]
- Cd2+ (can serve as substitutes for Mg2+ with relatively lower activity); Homo sapiens [Li 2007]
- Cd2+ (no activity observed); Spinacia oleracea [Krath 2001b]
- Co2+ (activates); Pyrobaculum calidifontis [Bibi 2016]
- Co2+ (can partially replace Mg2+ in activation); Spinacia oleracea, Rattus norvegicus [Ashihara 1977, Roth 1974]
- Co2+ (can serve as substitutes for Mg2+ with relatively lower activity); Homo sapiens [Li 2007]
- Co2+ (no activity observed); Salmonella enterica subsp. enterica serovar Typhimurium, Spinacia oleracea, Hevea brasiliensis [Switzer 1969, Krath 2001a, Gallois 1997, Krath 2001b]
- Cu2+ (activates); Pyrobaculum calidifontis [Bibi 2016]
- Cu2+ (activity is 5-10% of the activity with Mg2+); [Bacillus] caldolyticus [Hove-Jensen 2004a]
- Hg2+ (activates); Pyrobaculum calidifontis [Bibi 2016]
- Mg2+; Gallus gallus, Mus musculus, Escherichia coli, Ophiodon elongatus, Columba sp., Homo sapiens, Eremothecium gossypii [Switzer 1974, Li 2007, Koslowsky 2008]
- Mg2+ (Mg2+ is required for enzymatic activity by class 1 PRSs. Mg2+ forms a complex with ATP (MgATP2-) to act as the actual substrate of the enzyme.); Bacillus subtilis, Homo sapiens [Li 2007]
- Mg2+ (activation of liver enzyme is almost maximal at 0.05 mM); Rattus norvegicus [Sonoda 1997]
- Mg2+ (allosterically activated by Mg2+); Mycobacterium tuberculosis [Lucarelli 2010]
- Mg2+ (enzyme is allosterically activated by Mg2+, S0.5 is 4mM, Hill coefficient is 2); Mycolicibacterium smegmatis [Donini 2017]
- Mg2+ (free Mg2+ required for maximal activity); [Bacillus] caldolyticus [Hove-Jensen 2004a]
- Mg2+ (prepares the active site of the enzyme for the binding of the highly phosphorylated ligands); Escherichia coli [Willemoes 1997]
- Mg2+ (required); Mycobacterium tuberculosis, Thermoplasma volcanium, Escherichia coli [Alderwick 2011, Cherney 2011, Breda 2012, Timofeev 2015]
- Mg2+ (required to form a complex with ATP and as a free cation); Salmonella enterica subsp. enterica serovar Typhimurium, Homo sapiens, Rattus norvegicus, Bacillus subtilis, Spinacia oleracea [Switzer 1969, Switzer 1974, Switzer 1978, Roth 1978, Arnvig 1990, Roth 1974, Sonoda 1997, Krath 2001a, Becker 2001, Krath 2001b]
- Mg2+ (required, highly activating); Pyrobaculum calidifontis [Bibi 2016]
- Mg2+ (requirement); Salmonella enterica subsp. enterica serovar Typhimurium, Spinacia oleracea, Bacillus subtilis, Rattus norvegicus, Homo sapiens, Hevea brasiliensis [Switzer 1969, Ashihara 1977, Arnvig 1990, Roth 1974, Nosal 1993, Sonoda 1997, Krath 2001a, Becker 2001, Gallois 1997, Krath 2001b]
- Mg2+ (saturation with free Mg2+ results in hyperbolic activation by phosphate. At unsaturating free Mg2+ concentration, cooperative activation by phosphate is observed); Escherichia coli [Willemoes 2000]
- Mg2+ (the activity of the enzyme depends on the presence of divalent cations, of which Mg2+ is the most effective. Mn2+ is also accepted, but the activity is less than 15% of that obtained with Mg2+, when assayed at pH 9.5); Methanocaldococcus jannaschii [Kadziola 2005]
- Mg2+ (the most effective); Homo sapiens, Rattus norvegicus, Bacillus subtilis [Switzer 1974, Arnvig 1990, Roth 1974, Nosal 1993, Becker 2001]
- Mn2+ (25-30% of the activity with Mg2+); Bacillus subtilis, Spinacia oleracea [Arnvig 1990, Krath 2001a]
- Mn2+ (activates, best stimulating divalent metal ion); Pyrobaculum calidifontis [Bibi 2016]
- Mn2+ (allosterically activated by Mn2+); Mycobacterium tuberculosis [Lucarelli 2010]
- Mn2+ (can partially replace Mg2+); Spinacia oleracea, Bacillus subtilis, Rattus norvegicus, Homo sapiens [Ashihara 1977, Arnvig 1990, Roth 1974, Becker 2001, Krath 2001b]
- Mn2+ (can serve as substitutes for Mg2+ with relatively lower activity); Homo sapiens [Li 2007]
- Mn2+ (equally effective as Mg2+); Salmonella enterica subsp. enterica serovar Typhimurium [Switzer 1969, Switzer 1974, Switzer 1978]
- Mn2+ (no activity observed); Hevea brasiliensis [Gallois 1997]
- Mn2+ (required); Mycobacterium tuberculosis [Alderwick 2011]
- Mn2+ (substitutes for Mg2+ at 30% of the activity obtained with Mg2+); [Bacillus] caldolyticus [Hove-Jensen 2004a]
- Mn2+ (the activity of the enzyme depends on the presence of divalent cations, of which Mg2+ is the most effective. Mn2+ is also accepted, but the activity is less than 15% of that obtained with Mg2+, when assayed at pH 9.5); Methanocaldococcus jannaschii [Kadziola 2005]
- Ni2+ (activates); Pyrobaculum calidifontis [Bibi 2016]
- Ni2+ (can serve as substitutes for Mg2+ with relatively lower activity); Homo sapiens [Li 2007]
- SO42- (A SO42- ion, an analogue of the activator phosphate, is found to bind at both the R5P-binding site and the allosteric site defined previously. In addition, an extra SO42- binds at a site at the dimer interface between the ATP-binding site and the allosteric site. Binding of this SO42- stabilizes the conformation of the flexible loop at the active site, leading to the formation of the active, open conformation which is essential for binding of ATP and initiation of the catalytic reaction.); Bacillus subtilis [Li 2007]
- SO42- (A SO42- ion, an analogue of the activator phosphate, was found to bind at both the R5P-binding site and the allosteric site defined previously. In addition, an extra SO42- binds at a site at the dimer interface between the ATP-binding site and the allosteric site. Binding of this SO42- stabilizes the conformation of the flexible loop at the active site, leading to the formation of the active, open conformation which is essential for binding of ATP and initiation of the catalytic reaction.); Homo sapiens [Li 2007]
- Zn2+ (25% of the activity with Mg2+); Salmonella enterica subsp. enterica serovar Typhimurium [Switzer 1969]
- Zn2+ (activates, highly activating); Pyrobaculum calidifontis [Bibi 2016]
- Zn2+ (activity is 5-10% of the activity with Mg2+); [Bacillus] caldolyticus [Hove-Jensen 2004a]
- Zn2+ (no activity observed); Spinacia oleracea, Hevea brasiliensis [Krath 2001a, Gallois 1997]

Activators (+):
- at 50 and 100 mM, KCl, KHCO3 and CH3COOK have no activating effects; Rattus norvegicus [Ishijima 1991]
- no other sulfhydryl group protector or antioxidant can effectively replace DTT; Hevea brasiliensis [Gallois 1997]
- 1-Aminoethylphosphonate (0.1 M, 13% of the activity with phosphate); Salmonella enterica subsp. enterica serovar Typhimurium [Switzer 1969]
- arsenate (0.1 M, 43% of the activity with phosphate); Salmonella enterica subsp. enterica serovar Typhimurium [Switzer 1969]
- arsenate (can partially replace phosphate in activation); Rattus norvegicus [Roth 1978]
- DTT (requirement); Hevea brasiliensis [Gallois 1997]
- EDTA (prevents inhibition by traces of cations); Salmonella enterica subsp. enterica serovar Typhimurium [Switzer 1974]
- phosphate; Homo sapiens, Bacillus subtilis, Bacillus amyloliquefaciens [Fox 1972, Becker 2001, Li 2007, Zakataeva 2012]
- phosphate (activates at low concentrations); Salmonella enterica subsp. enterica serovar Typhimurium [Switzer 1974]
- phosphate (activates, maximal activity at 190 mM phosphate); Methanocaldococcus jannaschii [Kadziola 2005]
- phosphate (activation at 1 mM of D-ribose 5-phosphate, maximal activity from 10 mM of D-ribose 5-phosphate); Hevea brasiliensis [Gallois 1997]
- phosphate (activity of the enzyme is independent of phosphate. Without effect up to 80 mM); Spinacia oleracea [Krath 2001a]
- phosphate (appears to have an effect on the stability of the enzyme as well as a specific catalytic effect); Salmonella enterica subsp. enterica serovar Typhimurium, Homo sapiens [Switzer 1969, Switzer 1974]
- phosphate (enzyme requires phosphate, optimal concentration ranges from 30 mM to 50 mM); Mycolicibacterium smegmatis [Donini 2017]
- phosphate (isoenzyme 3 is independent of phosphate); Spinacia oleracea [Krath 2001b]
- phosphate (isoenzymes PRS1 and PRS2 require phosphate for activity, isoenzymes PRS3 and PRS4 are phosphate independent); Spinacia oleracea [Krath 1999]
- phosphate (its removal results in complete but reversible loss of activity); Homo sapiens [Becker 2001]
- phosphate (no activity at phosphate concentrations lower than 0.4 mM); Rattus norvegicus [Ishijima 1991]
- phosphate (no inhibition up to 75 mM); Homo sapiens [Nosal 1993]
- phosphate (optimal activity at 100 mM, slight stabilizing effect); Rattus norvegicus [Roth 1974]
- phosphate (required for enzymatic activity by class 1 PRSs); Bacillus subtilis, Homo sapiens [Li 2007]
- phosphate (required, maximal activity at 50 mM, slowly reduced to 58% at 120 mM and 17% at 200 mM); [Bacillus] caldolyticus [Hove-Jensen 2004a]
- phosphate (requirement); Rattus norvegicus, Bacillus subtilis, Homo sapiens [Roth 1978, Arnvig 1990, Ishijima 1991, Roth 1974, Nosal 1993]
- phosphate (specific and absolute requirement); Salmonella enterica subsp. enterica serovar Typhimurium, Mus musculus, Homo sapiens, Rattus norvegicus [Switzer 1969, Switzer 1974, Nosal 1993, Becker 2001, Tatibana 1995]
- phosphate (specific and kinetically complex requirement, 25-50 mM required for optimal 5-phospho-alpha-D-ribose 1-diphosphate synthesis, 5 mM optimal for reverse reaction); Salmonella enterica subsp. enterica serovar Typhimurium [Switzer 1978]
- phosphate (the enzyme has 2 sites for phosphate, one of high affinity and one of lower affinity); Salmonella enterica subsp. enterica serovar Typhimurium [Switzer 1969]
- phosphate (the enzyme is dependent on phosphate for its activity. The optimal concentration ranges from 10 mM to 40 mM); Mycobacterium tuberculosis [Lucarelli 2010]
- phosphate (the enzyme requires the presence of phosphate at a concentration of 50 mM for full activation); Mycobacterium tuberculosis [Alderwick 2011]
- phosphate (the optimum concentration at pH 8.2 is 50-60 mM, higher concentrations are inhibitory); Bacillus subtilis [Arnvig 1990]
- SO42- (can replace phosphate at about 30% of the maximal activity at a concentration of 0.5 M); [Bacillus] caldolyticus [Hove-Jensen 2004a]
- SO42- (sulfate ions are able to stimulate the enzyme activity, but with respect to phosphate, are less effective. The optimal concentration ranges from 40 mM to 60 mM); Mycobacterium tuberculosis [Lucarelli 2010]
- sulfate (can partially replace phosphate in activation); Rattus norvegicus, Homo sapiens [Roth 1978, Ishijima 1991, Nosal 1993, Becker 2001, Tatibana 1995]
- sulfate (no activity observed); Hevea brasiliensis [Gallois 1997]
- sulfate (the SO42- ion, an analogue of the activator phosphate, binds at both the R5P-binding site and the allosteric site defined previously. In addition, an extra SO42- binds at a site at the dimer interface between the ATP-binding site and the allosteric site. Binding of this SO42- stabilizes the conformation of the flexible loop at the active site, leading to the formation of the active, open conformation, which is essential for binding of ATP and initiation of the catalytic reaction, binding structure including residues Asp224, Thr225, Cys226, Gly227 and Thr228, overview); Homo sapiens [Li 2007]

Inhibitors (-):
- 6-phosphogluconate, 3-phosphoglycerate, phosphoenolpyruvate and ribulose-5-phosphate have no effect on the activity; D-glucose-6-phosphate have no effects on the enzyme activity; purines are more effective than pyrimidines, nucleoside tri and diphosphates are more effective than monophosphates, ribonucleotides are more effective than deoxynucleotides; Salmonella enterica subsp. enterica serovar Typhimurium [Switzer 1973]
- Ba2+, Fe2+, Mn2+ and Zn2+ do not inhibit at concentrations below 1 mM; purines are more effective than pyrimidines, nucleoside tri and diphosphates are more effective than monophosphates, ribonucleotides are more effective than deoxynucleotides; Salmonella enterica subsp. enterica serovar Typhimurium [Switzer 1978]
- D-glucose-6-phosphate have no effects on the enzyme activity; dihydroxyacetone phosphate, D-glucose-1-phosphate, fructose-6-phosphate, ribose, sucrose, glutamine, glutamic acid, aspartic acid, alanine, alpha-ketoglutarate, pyruvate, citrate, malate, fumarate, succinate, cytidine, uridine, adenine, orotate, guanine, cytosine and xanthine have no effects on the enzyme activity; Hevea brasiliensis [Gallois 1997]
- GSH, 2-mercaptoethanol, 2,3-dimercaptopropanol, dithiothreitol, at 1 mM, have no effect or slightly inhibit the highly purified enzyme; Salmonella enterica subsp. enterica serovar Typhimurium [Switzer 1969]
- inhibition by pair of inhibitors tested is not greater than the sum of the inhibition produced by each alone; Homo sapiens [Fox 1972]
- native enzyme is less sensitive to nucleotide inhibition than the major component of the enzyme, rPRSI; Rattus norvegicus [Sonoda 1997]
- no inhibitory effects are shown by the presence of pyrimidine nucleoside mono- or diphosphates or of histidine, up to 2 mM; Mycobacterium tuberculosis [Lucarelli 2010]
- purines are more effective than pyrimidines, nucleoside tri and diphosphates are more effective than monophosphates, ribonucleotides are more effective than deoxynucleotides; Salmonella enterica subsp. enterica serovar Typhimurium [Switzer 1974]
- pyrimidine, pyridine and purine nucleotides and reaction products; Homo sapiens [Becker 2001]
- the enzyme activity is not affected by the presence of 8 M urea or 4 M guanidinium chloride; Pyrobaculum calidifontis [Bibi 2016]
- 1,2,3-trihydroxy-4-cyclopentanemethanol-6-phosphate (at pH 7.5, competitive inhibition with respect to D-ribose 5-phosphate and noncompetitive inhibition with respect to ATP); Homo sapiens, Salmonella enterica subsp. enterica serovar Typhimurium [Parry 1996]
- 1,2,3-trihydroxy-4-cyclopentanemethanol-6-phosphate (mixed-type inhibition with respect to D-ribose 5-phosphate and no inhibition against ATP); Bacillus subtilis [Parry 1996]
- 1,4,5-trihydroxy-3-cyclopent-2-enemethanol-6-phosphate (partial mixed-type inhibition with respect to D-ribose 5-phosphate and ATP); Salmonella enterica subsp. enterica serovar Typhimurium [Parry 1996]
- 1,4,5-trihydroxy-3-cyclopent-2-enemethanol-6-phosphate (partial noncompetitive inhibition with respect to D-ribose 5-phosphate and no inhibition with respect to ATP); Homo sapiens [Parry 1996]
- 2',3'-dideoxy-2',3'-didehydro-adenosine-5'-monophosphate; Escherichia coli, Homo sapiens [Balzarini 1995]
- 2,3-diphosphoglycerate; Homo sapiens [Becker 1975]
- 2,3-diphosphoglycerate (30% inhibition at 1 mM; competitive to D-ribose 5-phosphate); Homo sapiens [Fox 1972]
- 2,3-diphosphoglycerate (at 1 mM, inhibition of isoenzyme PRSI and PRSII, at 1-10 mM, stimulation of isoenzyme PRSI); Homo sapiens [Nosal 1993]
- 2,3-diphosphoglycerate (competitive to D-ribose 5-phosphate; inhibition of the erythrocyte enzyme); Homo sapiens [Switzer 1974]
- 2,3-diphosphoglycerate (inhibition, even in the presence of stabilizing agents such as albumin, EDTA and dithiothreitol); Homo sapiens [Becker 2001]
- 2-deoxy-D-ribose 5-phosphate (92% inhibition at 1 mM); Homo sapiens [Fox 1972]
- 5-phospho-alpha-D-ribose 1-diphosphate; Homo sapiens, Hevea brasiliensis [Becker 1975, Gallois 1997]
- 5-phospho-alpha-D-ribose 1-diphosphate (competitive to ribose 5-phosphate); Homo sapiens [Fox 1972]
- 5-phospho-alpha-D-ribose 1-diphosphate (competitive with respect to ATP and noncompetitive with respect to D-ribose 5-phosphate); Spinacia oleracea, Bacillus subtilis [Krath 2001a, Krath 2001b, Hove-Jensen 2005]
- 9-(2-phosphonylmethoxyethoxy)adenine (IC50 of 0.86 mM); Escherichia coli [Balzarini 1995]
- 9-(2-phosphonylmethoxyethoxy)adenine (IC50 of more than 2.5 mM); Homo sapiens [Balzarini 1995]
- 9-(2-phosphonylmethoxyethyl)adenine (IC50 of 1.9 mM); Escherichia coli [Balzarini 1995]
- 9-(2-phosphonylmethoxyethyl)adenine (IC50 of 2.1 mM); Homo sapiens [Balzarini 1995]
- adenosine (27% inhibition at 1 mM); Homo sapiens [Fox 1972]
- adenosine (no inhibition); Hevea brasiliensis [Gallois 1997]
- adenosine 5'-(beta,gamma-imido)-triphosphate (inhibition at 1 mM); Rattus norvegicus [Sonoda 1997]
- ADP; Bos taurus, Columba sp., Escherichia coli, Gallus gallus, Mus musculus, Ophiodon elongatus, Salmonella enterica subsp. enterica serovar Typhimurium, Homo sapiens, Spinacia oleracea, Bacillus amyloliquefaciens, Mycobacterium tuberculosis, Mycolicibacterium smegmatis [Kian 1999, Switzer 1974, Becker 1975, Tatibana 1995, Krath 2001b, Zakataeva 2012, Breda 2012, Donini 2017]
- ADP (99% inhibition at 1 mM; competitive inhibition to ATP; end product inhibition; the most effective); Homo sapiens [Fox 1972]
- ADP (a single ADP binding site, the active site, is present per subunit); Methanocaldococcus jannaschii [Kadziola 2005]
- ADP (allosterical inhibition); Bacillus subtilis, Homo sapiens [Li 2007]
- ADP (at low concentrations ADP inhibition is linearly competitive with respect to ATP. Less than 1% residual activity in presence of 5 mM ADP); [Bacillus] caldolyticus [Hove-Jensen 2004a]
- ADP (competitive inhibition to ATP); Homo sapiens, Rattus norvegicus, Spinacia oleracea [Switzer 1974, Roth 1978, Krath 2001a]
- ADP (even in the presence of stabilizing agents such as albumin, EDTA and dithiothreitol; the most effective); Homo sapiens [Becker 2001]
- ADP (inhibits isoenzymes PRS1 and PRS2 efficiently, but not isoenzymes PRS3 and PRS4); Spinacia oleracea [Krath 1999]
- ADP (no inhibition); Hevea brasiliensis [Gallois 1997]
- ADP (non competitive with respect to ATP at 0.2 mM D-ribose-5-phosphate; the most effective); Salmonella enterica subsp. enterica serovar Typhimurium [Switzer 1973]
- ADP (nonlinear competitive inhibition); Escherichia coli [Willemoes 2000]
- ADP (one of the most effective); Rattus norvegicus [Ishijima 1991, Sonoda 1997, Tatibana 1995]
- ADP (strong inhibition); Mycobacterium tuberculosis [Lucarelli 2010]
- ADP (strong inhibitor); Mycobacterium tuberculosis [Alderwick 2011]
- ADP (the enzyme in MAU V cells is less sensitive than the enzyme in extracts of wild-type cells); Rattus norvegicus [Green 1973]
- ADP (the most effective); Salmonella enterica subsp. enterica serovar Typhimurium, Bacillus subtilis, Homo sapiens [Switzer 1978, Arnvig 1990, Nosal 1993, Becker 2001]
- ADP (when PAP39 complexes with PRSI or PRSII, the sensitivity to ADP inhibition is lowered); Rattus norvegicus [Ishijima 1997]
- allopurinol ribonucleotides (23% inhibition at 1 mM); Homo sapiens [Fox 1972]
- alpha,beta-methylene ATP; Methanocaldococcus jannaschii [Kadziola 2005]
- alpha,beta-methyleneATP (competitive inhibition to ATP); Homo sapiens, Salmonella enterica subsp. enterica serovar Typhimurium [Switzer 1974, Switzer 1978]
- AMP; Bos taurus, Homo sapiens [Kian 1999, Becker 1975, Tatibana 1995]
- AMP (68% inhibition at 5 mM); Bacillus subtilis [Arnvig 1990]
- AMP (69% inhibition at 1 mM); Homo sapiens [Fox 1972]
- AMP (no inhibition); Hevea brasiliensis [Gallois 1997]
- AMP (non competitive with respect to D-ribose 5-phosphate and ATP); Spinacia oleracea [Krath 2001a]
- AMP (noncompetitive to both substrates); Rattus norvegicus, Spinacia oleracea [Roth 1978, Krath 2001b]
- AMP (noncompetitive with respect to D-ribose 5-phosphate and competitive with respect to ATP); Bacillus subtilis [Hove-Jensen 2005]
- AMP (one of the most effective); Rattus norvegicus [Ishijima 1991, Sonoda 1997, Tatibana 1995]
- AMP (the enzyme in MAU V cells is less sensitive than the enzyme in extracts of wild-type cells, competitive with respect to ATP); Rattus norvegicus [Green 1973]
- ATP; Bacillus subtilis [Hove-Jensen 2005]
- ATP (free form, slight inhibition at 1 mM); Salmonella enterica subsp. enterica serovar Typhimurium, Rattus norvegicus [Switzer 1969, Roth 1978]
- ATP (moderate inhibition above 3 mM); Bacillus subtilis [Arnvig 1990]
- ATP (no inhibition); Hevea brasiliensis [Gallois 1997]
- Ca2+; Homo sapiens, Escherichia coli, Mycobacterium tuberculosis [Switzer 1974, Nosal 1993, Becker 2001, Willemoes 2000, Lucarelli 2010]
- Ca2+ (IC50 of 0.05 mM; inhibition even in presence of excess Mg2+); Salmonella enterica subsp. enterica serovar Typhimurium [Switzer 1978]
- Ca2+ (inhibition even in presence of excess Mg2+); Escherichia coli, Salmonella enterica subsp. enterica serovar Typhimurium [Switzer 1974, Willemoes 1997]
- Ca2+ (low concentrations of CaCl2 in the presence of an excess of MgCl2 result in a reduction in catalytic activity. At CaCl2 1 mM, the enzyme is less sensitive to ADP inhibition); Salmonella enterica subsp. enterica serovar Typhimurium [Switzer 1973]
- Cd2+; Salmonella enterica subsp. enterica serovar Typhimurium [Switzer 1978]
- CDP (44% inhibition at 1 mM); Homo sapiens [Fox 1972]
- CDP (no effect at 1 mM); Homo sapiens [Nosal 1993]
- Co2+; Salmonella enterica subsp. enterica serovar Typhimurium [Switzer 1978]
- CTP; Homo sapiens [Tatibana 1995]
- CTP (40% inhibition at 1 mM); Homo sapiens [Fox 1972]
- CTP (no effect at 1 mM); Homo sapiens [Nosal 1993]
- CTP (no inhibition); Rattus norvegicus [Ishijima 1991]
- CTP (the most effective pyrimidine nucleotide inhibitor); Salmonella enterica subsp. enterica serovar Typhimurium [Switzer 1973]
- CTP (weak inhibition at 1 mM); Rattus norvegicus [Tatibana 1995]
- Cu2+; Salmonella enterica subsp. enterica serovar Typhimurium, Mycobacterium tuberculosis [Switzer 1978, Lucarelli 2010]
- D-fructose 1,6-diphosphate (20% inhibition at 1 mM); Homo sapiens [Fox 1972]
- D-fructose 1,6-diphosphate (no inhibition); Salmonella enterica subsp. enterica serovar Typhimurium, Hevea brasiliensis [Switzer 1973, Gallois 1997]
- D-Fructose 1-phosphate (19% inhibition at 1 mM); Homo sapiens [Fox 1972]
- D-Fructose 1-phosphate (no inhibition); Salmonella enterica subsp. enterica serovar Typhimurium [Switzer 1973]
- D-ribose 1-phosphate (13% inhibition at 1 mM); Homo sapiens [Fox 1972]
- D-ribose 5-phosphate; Escherichia coli, Rattus norvegicus, Mycobacterium tuberculosis [Switzer 1974, Breda 2012]
- D-ribose 5-phosphate (at unsaturating phosphate concentrations); Escherichia coli [Willemoes 2000]
- D-ribose 5-phosphate (inhibition in presence of Ca2+, without ADP; substrate inhibition in presence of ADP, not in its absence); Salmonella enterica subsp. enterica serovar Typhimurium [Switzer 1974, Switzer 1973]
- D-ribose 5-phosphate (substrate inhibition above 1.5 mM); Rattus norvegicus [Roth 1978, Roth 1974]
- D-ribose 5-phosphate (substrate inhibition in presence of ADP, not in its absence); Salmonella enterica subsp. enterica serovar Typhimurium [Switzer 1978]
- dADP; Rattus norvegicus [Sonoda 1997]
- dADP (competitive to ATP); Rattus norvegicus [Roth 1978]
- dADP (induces substrate inhibition by D-ribose-5-phosphate); Salmonella enterica subsp. enterica serovar Typhimurium [Switzer 1973]
- dATP (inhibition at 1 mM); Rattus norvegicus [Sonoda 1997]
- diadenosine pentaphosphate (Inhibits the dephosphorylation of ATP and ADP by nonspecific phosphatases.); Homo sapiens [de Brouwer 2007]
- DL-1,4-Anhydroribitol 5-phosphate (competitive inhibition to D-ribose-5-phosphate); Salmonella enterica subsp. enterica serovar Typhimurium [Switzer 1978]
- EDTA; Pyrobaculum calidifontis [Bibi 2016]
- FAD (51% inhibition at 1 mM); Homo sapiens [Fox 1972]
- Fe2+; Mycobacterium tuberculosis [Lucarelli 2010]
- GDP; Homo sapiens, Bacillus subtilis, Spinacia oleracea, Bacillus amyloliquefaciens, Mycobacterium tuberculosis [Fox 1972, Nosal 1993, Becker 1975, Becker 2001, Tatibana 1995, Krath 2001b, Zakataeva 2012, Breda 2012]
- GDP (5 mM, less than 1% residual activity); [Bacillus] caldolyticus [Hove-Jensen 2004a]
- GDP (50% residual activity at 5 mM); Mycolicibacterium smegmatis [Donini 2017]
- GDP (64% inhibition at 5 mM); Bacillus subtilis [Arnvig 1990]
- GDP (below 3-4 mM, linear competitive inhibition with respect to ATP); Salmonella enterica subsp. enterica serovar Typhimurium [Switzer 1973]
- GDP (even in the presence of stabilizing agents such as albumin, EDTA and dithiothreitol); Homo sapiens [Becker 2001]
- GDP (no inhibition); Hevea brasiliensis [Gallois 1997]
- GDP (one of the most effective); Rattus norvegicus [Ishijima 1991, Sonoda 1997, Tatibana 1995]
- GDP (the enzyme is weakly sensitive to GDP); Mycobacterium tuberculosis [Lucarelli 2010]
- GDP (when PAP39 complexes with PRSI or PRSII, the sensitivity to ADP inhibition is lowered); Rattus norvegicus [Ishijima 1997]
- glyceraldehyde 3-phosphate (14% inhibition at 1 mM); Homo sapiens [Fox 1972]
- glyceraldehyde 3-phosphate (no inhibition); Hevea brasiliensis [Gallois 1997]
- GMP (27% inhibition at 1 mM); Homo sapiens [Fox 1972]
- GMP (88% inhibition at 5 mM); Bacillus subtilis [Arnvig 1990]
- GMP (no effect at 1 mM); Homo sapiens [Nosal 1993]
- GMP (no inhibition); Rattus norvegicus, Hevea brasiliensis [Ishijima 1991, Gallois 1997]
- GSH (marked inhibition of enzyme in crude extract at 1 mM); Salmonella enterica subsp. enterica serovar Typhimurium [Switzer 1969]
- GTP; Homo sapiens [Tatibana 1995]
- GTP (51% inhibition at 1 mM); Homo sapiens [Fox 1972]
- GTP (below 3-4 mM, linear competitive inhibition with respect to ATP); Salmonella enterica subsp. enterica serovar Typhimurium [Switzer 1973]
- GTP (no inhibition); Rattus norvegicus, Hevea brasiliensis [Ishijima 1991, Gallois 1997]
- GTP (substrate inhibition); Spinacia oleracea [Krath 2001b]
- GTP (weak inhibition at 1 mM); Rattus norvegicus [Tatibana 1995]
- guanosine (20% inhibition at 1 mM); Homo sapiens [Fox 1972]
- guanosine (no inhibition); Hevea brasiliensis [Gallois 1997]
- IDP (47% inhibition at 1 mM); Homo sapiens [Fox 1972]
- IDP (below 3-4 mM, linear competitive inhibition with respect to ATP); Salmonella enterica subsp. enterica serovar Typhimurium [Switzer 1973]
- IMP (21% inhibition at 1 mM); Homo sapiens [Fox 1972]
- ITP (36% inhibition at 1 mM); Homo sapiens [Fox 1972]
- ITP (below 3-4 mM, linear competitive inhibition with respect to ATP); Salmonella enterica subsp. enterica serovar Typhimurium [Switzer 1973]
- L-histidine (no inhibition); Bacillus subtilis, Salmonella enterica subsp. enterica serovar Typhimurium, Hevea brasiliensis, Spinacia oleracea [Arnvig 1990, Switzer 1973, Gallois 1997, Krath 2001b]
- L-histidine (weak inhibition or no inhibition); Salmonella enterica subsp. enterica serovar Typhimurium [Switzer 1974]

References:
[Kian 1999] Kian, I.A.; Etingof, R.N. Purine biosynthesis de novo in bovine retina: purification and characterization of amidophosphoribosyl transferase and phosphoribosyl pyrophosphate synthetase (1999), Biochemistry, 64, 648-651.
[Switzer 1969] Switzer, R.L. Regulation and mechanism of phosphoribosylpyrophosphate synthetase. I. Purification and properties of the enzyme from Salmonella typhimurium (1969), J. Biol. Chem., 244, 2854-2863.
[Ashihara 1977] Ashihara, H. Characterization of phosphoribosylpyrophosphate synthetase from spinach leaves (1977), Z. Pflanzenphysiol., 83, 379-392.
[Switzer 1974] Switzer, R.L. Phosphoribosylpyrophosphate synthetase and related pyrophosphokinases (1974), The Enzymes,3rd Ed. (Boyer,P. D. ,ed. ), 10, 607-629.
[Switzer 1978] Switzer, R.L.; Gibson, K.J. Phosphoribosylpyrophosphate synthetase (ribose-5-phosphate pyrophosphokinase) from Salmonella typhimurium (1978), Methods Enzymol., 51, 3-11.
[Roth 1978] Roth, D.G.; White, C.; Deuel, T.F. Ribosephosphate pyrophosphokinase (rat liver) (1978), Methods Enzymol., 51, 12-17.
[Arnvig 1990] Arnvig, K.; Hove-Jensen, B.; Switzer, R.L. Purification and properties of phosphoribosyl-diphosphate synthetase from Bacillus subtilis (1990), Eur. J. Biochem., 192, 195-200.
[Ishijima 1991] Ishijima, S.; Kita, K.; Ahmad, I.; Ishizuka, T.; Taira, M.; Tatibana, M. Expression of rat phosphoribosylpyrophosphate synthetase subunits I and II in Escherichia coli. Isolation and characterization of the recombinant isoforms (1991), J. Biol. Chem., 266, 15693-15697.
[Roth 1974] Roth, D.G.; Shelton, E.; Deuel, T.F. Purification and properties of phosphoribosyl pyrophosphate synthetase from rat liver (1974), J. Biol. Chem., 249, 291-296.
[Fox 1972] Fox, I.H.; Kelley, W.N. Human phosphoribosylpyrophosphate synthetase. Kinetic mechanism and end product inhibition (1972), J. Biol. Chem., 247, 2126-2131.
[Switzer 1973] Switzer, R.L.; Sogin, D.C. Regulation and mechanism of phosphoribosylpyrophosphate synthetase. V. Inhibition by end products and regulation by adenosine diphosphate (1973), J. Biol. Chem., 248, 1063-1073.
[Nosal 1993] Nosal, J.M.; Switzer, R.L.; Becker, M.A. Overexpression, purification, and characterization of recombinant human 5-phosphoribosyl-1-pyrophosphate synthetase isozymes I and II (1993), J. Biol. Chem., 268, 10168-10175.
[Becker 1975] Becker, M.A.; Kostel, P.J.; Meyer, L.J. Human phosphoribosylpyrophosphate synthetase. Comparison of purified normal and mutant enzymes (1975), J. Biol. Chem., 250, 6822-6830.
[Green 1973] Green, C.D.; Martin, D.W. Characterization of a feedback-resistant phosphoribosylpyrophosphate synthetase from cultured, mutagenized hepatoma cells that overproduce purines (1973), Proc. Natl. Acad. Sci. USA, 70, 3698-3702.
[Parry 1996] Parry, R.J.; Burns, M.R.; Skae, P.N.; Hoyt, J.C.; Pal, B. Carbocyclic analogues of D-ribose-5-phosphate: synthesis and behavior with 5-phosphoribosyl alpha-1-pyrophosphate synthetases (1996), Bioorg. Med. Chem., 4, 1077-1088.
[Balzarini 1995] Balzarini, J.; Nave, J.F.; Becker, M.A.; Tatibana, M.; De Clercq, E. Kinetic properties of adenine nucleotide analogs against purified 5-phosphoribosyl-1-pyrophosphate synthetase from E. coli, rat liver and human erythrocytes (1995), Nucleosides Nucleotides, 14, 1861-1871.
[Sonoda 1997] Sonoda, T.; Kita, K.; Ishijima, S.; Ishizuka, T.; Ahmad, I.; Tatibana, M. Kinetic and regulatory properties of rat liver phosphoribosylpyrophosphate synthetase complex are partly distinct from those of isolated recombinant component catalytic subunits (1997), J. Biochem., 122, 635-640.
[Eriksen 2002] Eriksen, T.A.; Kadziola, A.; Larsen, S. Binding of cations in Bacillus subtilis phosphoribosyldiphosphate synthetase and their role in catalysis (2002), Protein Sci., 11, 271-279.
[Ishijima 1997] Ishijima, S.; Asai, T.; Kita, K.; Sonoda, T.; Tatibana, M. Partial reconstitution of mammalian phosphoribosylpyrophosphate synthetase in Escherichia coli cells. Coexpression of catalytic subunits with the 39-kDa associated protein leads to formation of soluble multimeric complexes of various compositions (1997), Biochim. Biophys. Acta, 1342, 28-36.
[Krath 2001a] Krath, B.N.; Hove-Jensen, B. Implications of secondary structure prediction and amino acid sequence comparison of class I and class II phosphoribosyl diphosphate synthases on catalysis, regulation, and quaternary structure (2001), Protein Sci., 10, 2317-2324.
[Becker 2001] Becker, M.A. Phosphoribosylpyrophosphate synthetase and the regulation of phosphoribosylpyrophosphate production in human cells (2001), Prog. Nucleic Acid Res. Mol. Biol., 69, 115-148.
[Tatibana 1995] Tatibana, M.; Kita, K.; Taira, M.; Ishijima, S.; Sonoda, T.; Ishizuka, T.; Iizasa, T.; Ahmad, I. Mammalian phosphoribosyl-pyrophosphate synthetase (1995), Adv. Enzyme Regul., 35, 229-249.
[Willemoes 1997] Willemoes, M.; Hove-Jensen, B. Binding of divalent magnesium by Escherichia coli phosphoribosyl diphosphate synthetase (1997), Biochemistry, 36, 5078-5083.
[Gallois 1997] Gallois, R.; Prevot, J.C.; Clement, A.; Jacob, J.L. Purification and characterization of phosphoribosylpyrophosphate synthetase from rubber tree latex (1997), Plant Physiol., 115, 847-852.
[Krath 1999] Krath, B.N.; Hove-Jensen, B. Organellar and cytosolic localization of four phosphoribosyl diphosphate synthase isozymes in spinach (1999), Plant Physiol., 119, 497-506.
[Willemoes 2000] Willemoes, M.; Hove-Jensen, B.; Larsen, S. Steady state kinetic model for the binding of substrates and allosteric effectors to Escherichia coli phosphoribosyl-diphosphate synthase (2000), J. Biol. Chem., 275, 35408-35412.
[Krath 2001b] Krath, B.N.; Hove-Jensen, B. Class II recombinant phosphoribosyl diphosphate synthase from spinach. Phosphate independence and diphosphoryl donor specificity (2001), J. Biol. Chem., 276, 17851-17856.
[Hove-Jensen 2004a] Hove-Jensen, B.; McGuire, J.N. Surface exposed amino acid differences between mesophilic and thermophilic phosphoribosyl diphosphate synthase (2004), Eur. J. Biochem., 271, 4526-4533.
[Hove-Jensen 2005] Hove-Jensen, B.; Bentsen, A.K.; Harlow, K.W. Catalytic residues Lys197 and Arg199 of Bacillus subtilis phosphoribosyl diphosphate synthase. Alanine-scanning mutagenesis of the flexible catalytic loop (2005), FEBS J., 272, 3631-3639.
[de Brouwer 2007] de Brouwer, A.P.; Williams, K.L.; Duley, J.A.; van Kuilenburg, A.B.; Nabuurs, S.B.; Egmont-Petersen, M.; Lugtenberg, D.; Zoetekouw, L.; Banning, M.J.; Roeffen, M.; Hamel, B.C.; Weaving, L.; Ouvrier, R.A.; Donald, J.A.; Wevers, R.A.; Christodoulou, J.; van Bokhoven, H. Arts syndrome is caused by loss-of-function mutations in PRPS1 (2007), Am. J. Hum. Genet., 81, 507-518.
[Li 2007] Li, S.; Lu, Y.; Peng, B.; Ding, J. Crystal structure of human phosphoribosylpyrophosphate synthetase 1 reveals a novel allosteric site (2007), Biochem. J., 401, 39-47.
[Koslowsky 2008] Koslowsky, S.; Riegler, H.; Bergmueller, E.; Zrenner, R. Higher biomass accumulation by increasing phosphoribosylpyrophosphate synthetase activity in Arabidopsis thaliana and Nicotiana tabacum (2008), Plant Biotechnol. J., 6, 281-294.
[Zakataeva 2012] Zakataeva, N.P.; Romanenkov, D.V.; Skripnikova, V.S.; Vitushkina, M.V.; Livshits, V.A.; Kivero, A.D.; Novikova, A.E. Wild-type and feedback-resistant phosphoribosyl pyrophosphate synthetases from Bacillus amyloliquefaciens: purification, characterization, and application to increase purine nucleoside production (2012), Appl. Microbiol. Biotechnol., 93, 2023-2033.
[Alderwick 2011] Alderwick, L.J.; Lloyd, G.S.; Lloyd, A.J.; Lovering, A.L.; Eggeling, L.; Besra, G.S. Biochemical characterization of the Mycobacterium tuberculosis phosphoribosyl-1-pyrophosphate synthetase (2011), Glycobiology, 21, 410-425.
[Cherney 2011] Cherney, M.M.; Cherney, L.T.; Garen, C.R.; James, M.N. The structures of Thermoplasma volcanium phosphoribosyl pyrophosphate synthetase bound to ribose-5-phosphate and ATP analogs (2011), J. Mol. Biol., 413, 844-856.
[Lucarelli 2010] Lucarelli, A.P.; Buroni, S.; Pasca, M.R.; Rizzi, M.; Cavagnino, A.; Valentini, G.; Riccardi, G.; Chiarelli, L.R. Mycobacterium tuberculosis phosphoribosylpyrophosphate synthetase: biochemical features of a crucial enzyme for mycobacterial cell wall biosynthesis (2010), PLoS ONE, 5, e15494.
[Breda 2012] Breda, A.; Martinelli, L.K.; Bizarro, C.V.; Rosado, L.A.; Borges, C.B.; Santos, D.S.; Basso, L.A. Wild-type phosphoribosylpyrophosphate synthase (PRS) from Mycobacterium tuberculosis: a bacterial class II PRS? (2012), PLoS ONE, 7, e39245.
[Kadziola 2005] Kadziola, A.; Jepsen, C.H.; Johansson, E.; McGuire, J.; Larsen, S.; Hove-Jensen, B. Novel class III phosphoribosyl diphosphate synthase: structure and properties of the tetrameric, phosphate-activated, non-allosterically inhibited enzyme from Methanocaldococcus jannaschii (2005), J. Mol. Biol., 354, 815-828.
[Timofeev 2015] Timofeev, V.; Abramchik, Y.; Zhukhlistova, N.; Kuranova, I. Crystallization and preliminary X-ray diffraction study of phosphoribosyl pyrophosphate synthetase from E. coli (2015), Crystallogr. Rep., 60, 685-688.
[Bibi 2016] Bibi, T.; Perveen, S.; Aziz, I.; Bashir, Q.; Rashid, N.; Imanaka, T.; Akhtar, M. Pcal_1127, a highly stable and efficient ribose-5-phosphate pyrophosphokinase from Pyrobaculum calidifontis (2016), Extremophiles, 20, 821-830.
[Donini 2017] Donini, S.; Garavaglia, S.; Ferraris, D.M.; Miggiano, R.; Mori, S.; Shibayama, K.; Rizzi, M. Biochemical and structural investigations on phosphoribosylpyrophosphate synthetase from Mycobacterium smegmatis (2017), PLoS ONE, 12, e0175815 .